MNXR180888: dolichyl-phosphate-mannose-glycolipid alpha-mannosyltransferase (doldpglcnacglcnacman(manman)manmanman)

Reaction: dolichyl phosphate + PP-Dol(-a1)GlcNAc(4-b1)GlcNAc(4-b1)Man[(6-a1)Man(3-a1)Man](3-a1)Man(2-a1)Man(2-a1)Man = PP-Dol(-a1)GlcNAc(4-b1)GlcNAc(4-b1)Man[(6-a1)Man](3-a1)Man(2-a1)Man(2-a1)Man + dolichyl beta-D-mannosyl phosphate
Not balanced or not checked.
Compounds:
- dolichyl phosphate (MNXM1107957; chebi:16214), C25H45O4P, charge 0, SMILES CC(C)=CCC/C(C)=C/CC/C(C)=C/CC/C(C)=C\CCC(C)CCOP(=O)(O)O
- PP-Dol(-a1)GlcNAc(4-b1)GlcNAc(4-b1)Man[(6-a1)Man(3-a1)Man](3-a1)Man(2-a1)Man(2-a1)Man (MNXM148448; biggM:doldpglcnacglcnacman_manman_manmanman)
- PP-Dol(-a1)GlcNAc(4-b1)GlcNAc(4-b1)Man[(6-a1)Man](3-a1)Man(2-a1)Man(2-a1)Man (MNXM148456; biggM:doldpglcnacglcnacman_man_manmanman)
- dolichyl beta-D-mannosyl phosphate (MNXM733595; chebi:17624), C31H55O9P, charge 0, SMILES CC(C)=CCC/C(C)=C/CC/C(C)=C/CC/C(C)=C\CCC(C)CCOP(=O)(O)O[C@@H]1O[C@H](CO)[C@@H](O)[C@H](O)[C@@H]1O

The same reaction in each source database:
- ModelSEED rxn35291 (dolichyl-phosphate-mannose-glycolipid alpha-mannosyltransferase (doldpglcnacglcnacman(manman)manmanman); R_DOLPMT1): Dolichyl phosphate D-mannose + PP-Dol(-a1)GlcNAc(4-b1)GlcNAc(4-b1)Man[(6-a1)Man](3-a1)Man(2-a1)Man(2-a1)Man = H+ + Dolichyl phosphate + PP-Dol(-a1)GlcNAc(4-b1)GlcNAc(4-b1)Man[(6-a1)Man(3-a1)Man](3-a1)Man(2-a1)Man(2-a1)Man
